MNXR116891: reaction in the MetaNetX namespace

Reaction: methoxydihydrosorgoleone (MNXM19311) + a demethylated methyl acceptor (MNXM96057) = an alkane (MNXM730253) + dihydrosorgoleone (MNXM8546)
Not balanced or not checked.
Compounds:
- methoxydihydrosorgoleone (MNXM19311; metacycM:CPD-12348), C23H34O3, charge 0, SMILES C=CC/C=C\C/C=C\CCCCCCCC1=C(O)C(OC)=CC(OC)=C1
- a demethylated methyl acceptor (MNXM96057; metacycM:Demethylated-methyl-acceptors), H4*, charge 0, SMILES [H][*]([H])([H])[H]
- an alkane (MNXM730253; chebi:18310), CH3*, charge 0, SMILES [*]C
- dihydrosorgoleone (MNXM8546; metacycM:CPD-10258), C22H32O3, charge 0, SMILES C=CC/C=C\C/C=C\CCCCCCCC1=C(O)C(O)=CC(OC)=C1
EC numbers: 2.1.1

The same reaction in each source database:
- MetaCyc RXN-11378: dihydrosorgoleone + a methylated methyl acceptor => methoxydihydrosorgoleone + a demethylated methyl acceptor
